SOWAH
Organism: Homo sapiens
Source: UniProt family, family

Members (4):
SOWAHA, SOWAHB, SOWAHC, SOWAHD